# SSU72, Ssu72p (Saccharomyces cerevisiae S288c)

Lipid-related gene in the LIPID MAPS Proteome Database (LMP007452). Gene ID 855499. UniProt P53538.

Synonyms: -
Alternate names: Ssu72p
EC Number: 3.1.3.16
Catalytic Activity: [a protein]-serine/threonine phosphate + H(2)O = [a protein]-serine/threonine + phosphate.
Function: Component of the cleavage and polyadenylation factor (CPF) complex, which plays a key role in polyadenylation-dependent pre-mRNA 3'-end formation and cooperates with cleavage factors including the CFIA complex and NAB4/CFIB. Component of the APT complex, which may be involved in polyadenylation-independent transcript 3'-end formation. SSU72 is required for 3'-end formation of snoRNAs.
Function: Processively dephosphorylates Ser-5 of the heptad repeats YSPTSPS in the C-terminal domain of the largest RNA polymerase II subunit (RPB1).
Similarity: Belongs to the SSU72 phosphatase family. {ECO:0000305}.
Subcellular Location: Nucleus {ECO:0000269 PubMed:12819204}.
Subunit: Component of the cleavage and polyadenylation factor (CPF) complex, which is composed of PTI1, SYC1, SSU72, GLC7, MPE1, REF2, PFS2, PTA1, YSH1/BRR5, SWD2, CFT2/YDH1, YTH1, CFT1/YHH1, FIP1 and PAP1. Component of the APT complex, which is a subcomplex of CPF, and is composed of PTI1, SYC1, SSU72, GLC7, REF2, PTA1 and SWD2. {ECO:0000269 PubMed:12819204}.
KEGG pathways: mRNA surveillance pathway
GO function: CTD phosphatase activity (IDA); phosphoprotein phosphatase activity (IGI); protein serine/threonine phosphatase activity (IDA); protein tyrosine phosphatase activity (IDA)
GO process: dephosphorylation of RNA polymerase II C-terminal domain (IDA); mRNA 3'-end processing (IMP); mRNA cleavage (IMP); peptidyl-tyrosine dephosphorylation (IDA); snoRNA transcription (IMP); termination of RNA polymerase II transcription (IMP); termination of RNA polymerase II transcription, exosome-dependent (IMP); termination of RNA polymerase II transcription, poly(A)-coupled (IMP); transcriptional start site selection at RNA polymerase II promoter (IMP); transcription antitermination (IMP); transcription elongation from RNA polymerase II promoter (IMP); transcription initiation from RNA polymerase II promoter (IGI)
GO component: mRNA cleavage and polyadenylation specificity factor complex (IDA); nucleus (IGI)
Domains: RNA polymerase II subunit A